Candidate Homo sapiens genes, from OCR of the figure and alias matching: PPP3R2, PPP3CB, PPP3R1, PPP3CC, PPP3CA, KRIT1

Caption: Control of differentiation and 37°C growth by a bifurcated Ca2+signaling pathway. Both the Ca2+-bound and the Ca2+-free forms of calmodulin govern cellular morphology and 37°C growth in C. neoformans. Ca2+-bound calmodulin functions via the activation of calcineurin, and Ca2+-free calmodulin functions via targets that remain to be determined, which may include Myo2. Abbreviation: CaM, calmodulin.
Paper: Calcium- and Calcineurin-Independent Roles for Calmodulin in Cryptococcus neoformans Morphogenesis and High-Temperature Growth . Peter R. Kraus, et al. Eukaryot Cell. 2005 Jun;4(6):1079-1087. PMC1151996, F7
Pathway figure: Control of differentiation and 37°C growth by a bifurcated Ca2+signaling pathway
